Biotin biosynthesis in Aliarcobacter butzleri (strain RM4018) (Arcobacter butzleri)

Class: Cofactor biosynthesis

Sub-pathway: biotin from 7,8-diaminononanoate
Step 2 of 2: Biotin synthase, gene bioB (Abu_2237), UniProt A8EWX7, EC 2.8.1.6
  (4R,5S)-dethiobiotin + (sulfur carrier)-SH + 2 reduced [2Fe-2S]-[ferredoxin] + 2 S-adenosyl-L-methionine = (sulfur carrier)-H + biotin + 2 5'-deoxyadenosine + 2 L-methionine + 2 oxidized [2Fe-2S]-[ferredoxin] [RHEA:22060]
  Cofactors: [4Fe-4S] cluster, [2Fe-2S] cluster
  Evidence for the pathway: by sequence model
